MNXR173505: (1R,2S)-naphthalene 1,2-oxide hydrolase

Reaction: (1R,2S)-1,2-dihydronaphthalene-1,2-diol = (1R,2S)-naphthalene 1,2-oxide + H2O
Mass and charge balanced.
Compounds:
- (1R,2S)-1,2-dihydronaphthalene-1,2-diol (MNXM1690; chebi:44343), C10H10O2, charge 0, SMILES O[C@@H]1C2=C(C=CC=C2)C=C[C@@H]1O
- (1R,2S)-naphthalene 1,2-oxide (MNXM3390; chebi:33998), C10H8O, charge 0, SMILES C1=CC=C2C(=C1)C=C[C@@H]1O[C@H]21
- H2O (WATER; mnx:WATER), H2O, charge 0, SMILES [H]O[H]
EC numbers: 3.3.2.9 (microsomal epoxide hydrolase)

The same reaction in each source database:
- ModelSEED rxn15643 ((1R,2S)-naphthalene 1,2-oxide hydrolase; R07013): H2O + (1R,2S)-Naphthalene epoxide = cis-1,2-Dihydronaphthalene-1,2-diol
